Regulon: Crp regulon
Species: Bacteroides eggerthii DSM 20697
Database: RegPrecise 3
Regulator family: CRP
Regulator locus tag: BACEGG_01340
Regulog: Crp - Bacteroidaceae
Regulator type: Transcription factor
Regulation mode: activator
Size: 26 genes in 11 operons
Method: comparative genomics reconstruction; positions are relative to the first gene's start codon

Regulated operons:
Operon BACEGG_00156
  Site: TTTTGTGTTATAAAACATATTC at -129 (score 5.5)
  BACEGG_00156: hypothetical protein
Operon pflB-pflA
  Site: TTTTATGTTCTTCAGCATAAAA at -4 (score 6.1)
  pflB (BACEGG_01611): Pyruvate formate-lyase (EC 2.3.1.54)
  pflA (BACEGG_01610): Pyruvate formate-lyase activating enzyme (EC 1.97.1.4)
Operon crp
  Site: ATTTGTGCTGTACAACACAGTT at -33 (score 4.6)
  crp (BACEGG_01340): transcriptional regulator, Crp/Fnr family
Operon serB
  Site: TTTTATGTTATTTAGCATAAAA at -74 (score 6.3)
  serB (BACEGG_02676): Phosphoserine phosphatase (EC 3.1.3.3)
Operon GH97
  Site: GTATATGTTACACAACATGTAC at -92 (score 5.2)
  GH97 (BACEGG_00165): Alpha-glucosidase, glycoside hydrolase family 97
Operon susC_Rgu-1-susD_Rgu-1-BT4112
  Site: ATTTCTGCTTTACAACATACTC at -185 (score 5.3)
  susC_Rgu-1 (BACEGG_00870): TonB-dependent outer membrane transporter of rhamnogalacturonan oligomers
  susD_Rgu-1 (BACEGG_00869): Outer membrane polysaccharide binding protein for rhamnogalacturonan oligomers
  BT4112 (BACEGG_00868): Predicted pectin lyase
Operon araM-araP-araR-araD-araA-araB
  Site: TTTTATGTTACATAACATACAA at -105 (score 6.1)
  araM (BACEGG_01536): Aldose 1-epimerase (EC 5.1.3.3), L-arabinose mutarotase
  araP (BACEGG_01535): Predicted sodium-dependent arabinose transporter
  araR (BACEGG_01534): Predicted transcriptional regulator for arabinose utilization, NrtR family
  araD (BACEGG_01533): L-ribulose-5-phosphate 4-epimerase (EC 5.1.3.4)
  araA (BACEGG_01532): L-arabinose isomerase (EC 5.3.1.4)
  araB (BACEGG_01531): Ribulokinase (EC 2.7.1.16)
Operon xylR-xylB-xylA-xylE
  Site: AATAATGCTTTGTAACATATCA at -92 (score 4.8)
  xylR (BACEGG_02642): Predicted regulator of xylose utilization, NrtR family
  xylB (BACEGG_02643): Xylulose kinase (EC 2.7.1.17)
  xylA (BACEGG_02644): Xylose isomerase (EC 5.3.1.5)
  xylE (BACEGG_02645): D-xylose proton-symporter XylE
Operon nupG
  Site: GACTATGTTATATAACATAAAA at -193 (score 5.8)
  nupG (BACEGG_01333): Nucleoside permease NupG
Operon PF01694-PF01694-PF03372-PF01432-secDF
  Sites: TAATATGTTACACAAAAGAAAA at -188 (score 5.3); TTTTCTGTTATAGAACAGAATT at -61 (score 5.8)
  PF01694 (BACEGG_03101): Peptidase S54, rhomboid domain
  PF01694 (BACEGG_03102): Peptidase S54, rhomboid domain
  PF03372 (BACEGG_03103): Endonuclease/exonuclease/phosphatase
  PF01432 (BACEGG_03104): Peptidase M3A/M3B, thimet/oligopeptidase F
  secDF (BACEGG_03105): Preprotein translocase subunits SecD-SecF
Operon PF09719
  Site: TAACGTGTTATATAACATAAAA at -109 (score 5.6)
  PF09719 (BACEGG_02494): Putative redox-active protein (C_GCAxxG_C_C)
